Acrylic acid + Ammonia <=> Acrylamide + H2O
KEGG reaction R05551

Equation:
Acrylic acid + Ammonia <=> Acrylamide + H2O

Compounds:
  H2O (C00001, H2O)
  Ammonia (C00014, NH3)
  Acrylic acid (C00511, C3H4O2)
  Acrylamide (C01659, C3H5NO)

Substrate-product pairs:
  Acrylic acid / Acrylamide (RC00950)

Pathways:
  Styrene degradation (map00643)
  Microbial metabolism in diverse environments (map01120)

Enzymes:
  amidase (EC 3.5.1.4)

Orthologs:
  amidase (amiE, K01426): budding yeast AMD2; Arabidopsis AMI1, AT4G34880

Cross-references:
  RHEA: 34370
